MNXR185043: sphingolipid 8-(E/Z)-desaturase

Reaction: a (4R,8Z)-4-hydroxysphing-8-enine ceramide + 2 FERRICYTOCHROME-B5 + 2 H2O = Phytoceramides + 2 FERROCYTOCHROME-B5 + O2
Not balanced or not checked.
Compounds:
- a (4R,8Z)-4-hydroxysphing-8-enine ceramide (MNXM146462; chebi:85951), C19H36NO4*, charge 0, SMILES [*]C(=O)N[C@@H](CO)[C@H](O)[C@H](O)CCC/C=C\CCCCCCCCC
- FERRICYTOCHROME-B5 (MNXM726595; seedM:cpd27029), C34H30FeN4O4*, charge -1, SMILES [*][Fe-]123N4C5=CC6=C(C=C)C(C)=C(C=C7C(C)=C(CCC(=O)[O-])C(=[N+]71)[CH+]C1=C(CCC(=O)[O-])C(C)=C(C=C4C(C=C)=C5C)N12)N63
- H2O (WATER; mnx:WATER), H2O, charge 0, SMILES [H]O[H]
- Phytoceramides (MNXM680584; seedM:cpd27876), C19H37NO4*2, charge 0, SMILES [*]CCCCCCCCCCCCCC[C@@H](O)[C@@H](O)[C@H](CO)NC([*])=O
- FERROCYTOCHROME-B5 (MNXM726613; seedM:cpd27031), C34H30FeN4O4*, charge -2, SMILES [*][Fe-2]123N4C5=CC6=C(C=C)C(C)=C(C=C7C(C)=C(CCC(=O)[O-])C(=[N+]71)[CH+]C1=C(CCC(=O)[O-])C(C)=C(C=C4C(C=C)=C5C)N12)N63
- O2 (MNXM735438; chebi:15379), O2, charge 0, SMILES O=O
EC numbers: 1.14.19.29 (sphingolipid 8-(E/Z)-desaturase)

The same reaction in each source database:
- ModelSEED rxn43251: O2 + 2 H+ + 2 FERROCYTOCHROME-B5 + Phytoceramides = 2 H2O + 2 FERRICYTOCHROME-B5 + 4-Hydroxysphing-8Z-enine-ceramides
